PCDHB10: pathway-derived functional interactions
Reactome functional interaction network. Organism: Homo sapiens.

- PCDHB10 is acted on by [catalysis, same complex, shared input] CTNNB1.
- PCDHB10 is functionally linked, without direction, to [same complex, shared input] ACTA1, ACTA2, ACTB, ACTBL2, ACTC1, ACTG1, ACTG2, CTNNA2.
- PCDHB10 is functionally linked, without direction, to [same complex] CTNNA1, CTNNA3, CTNNAL1.
- PCDHB10 is functionally linked, without direction, to [shared input] CDH1, CDH10, CDH11, CDH12, CDH13, CDH15, CDH16, CDH17, CDH18, CDH19, CDH20, CDH22, CDH23, CDH24, CDH3, CDH4, CDH5, CDH6, CDH7, CDH8, CDH9, CDHR1, CDHR2, CELSR1, CELSR2, CELSR3, DCHS1, FAT1, FAT2, PCDH1, PCDH10, PCDH11X, PCDH11Y, PCDH12, PCDH15, PCDH20, PCDH7, PCDH8, PCDH9, PCDHA1, PCDHA10, PCDHA11, PCDHA12, PCDHA13, PCDHA2, PCDHA3, PCDHA4, PCDHA5, PCDHA6, PCDHA7, PCDHA8, PCDHA9, PCDHAC1, PCDHAC2, PCDHB1, PCDHB11, PCDHB12, PCDHB13, PCDHB14, PCDHB15, PCDHB16, PCDHB2, PCDHB3, PCDHB4, PCDHB5, PCDHB6, PCDHB7, PCDHB8, PCDHGA1, PCDHGA10, PCDHGA11, PCDHGA12, PCDHGA2, PCDHGA3, PCDHGA5, PCDHGA6, PCDHGA7, PCDHGA8, PCDHGB1, PCDHGB2, PCDHGB4, PCDHGB6, PCDHGB7, PCDHGC3, PCDHGC4, PCDHGC5.